# Aspartate carbamoyltransferase (gene PYRB, UniProt A1AJF0, HMDBP12447); also called Aspartate transcarbamylase, ATCase

Organism: Escherichia coli APEC O1
EC: 2.1.3.2
Domains: OTCace (PF00185), OTCace_N (PF02729)

## Associated metabolites
Carbamoyl

## Pathways
Alanine, aspartate and glutamate metabolism (map00250); Biosynthesis of cofactors (map01240); Pyrimidine metabolism (map00240); UMP biosynthesis via de novo pathway

## Gene Ontology
Biological process: cellular amino acid metabolic process; 'de novo' pyrimidine nucleobase biosynthetic process; 'de novo' UMP biosynthetic process
Molecular function: amino acid binding; aspartate carbamoyltransferase activity

## References
PMID 17293413